Pathway figure: Predicted hap biosynthetic gene cluster, including domain organisation and biosynthetic pathway of hapalosin
Paper: Genome mining for natural product biosynthetic gene clusters in the Subsection V cyanobacteria. Melinda L. Micallef, et al. BMC Genomics. 2015;16(1):669. PMC4558948, F1

Caption: Predicted hap biosynthetic gene cluster, including domain organisation and biosynthetic pathway of hapalosin. The hap gene cluster is proposed to encode an initiation module with an AS domain for selection of octanoic acid as the starter unit, two NRPS modules and two PKS modules
